adlupulone and adhumulone biosynthesis (MetaCyc pathway; reactions matched in BKMS-react)

1. (2S)-2-methylbutanoyl-CoA + malonyl-CoA + H+ = phlormethylbutanophenone + CO2 + coenzyme A
   enzyme: phloroisovalerophenone synthase (EC 2.3.1.156)
   note: natural substrates
   ids: MetaCyc RXN-18439
2. prenyl diphosphate + phlormethylbutanophenone = diphosphate + 4-prenylphlormethylbutanophenone + H+
   enzyme: 2-acylphloroglucinol 4-prenyltransferase (EC 2.5.1.136)
   note: natural substrates
   ids: MetaCyc RXN-18442
3. prenyl diphosphate + 4-prenylphlormethylbutanophenone = diphosphate + deoxyadlupulone
   enzyme: 2-acyl-4-prenylphloroglucinol 6-prenyltransferase (EC 2.5.1.137)
   note: natural substrates
   ids: MetaCyc RXN-18445
4. prenyl diphosphate + deoxyadlupulone = diphosphate + adlupulone
   enzyme: 2-acyl-4-prenylphloroglucinol 6-prenyltransferase (EC 2.5.1.137)
   note: natural substrates
   ids: MetaCyc RXN-18450
5. ATP + 2-methylbutanoate + coenzyme A = diphosphate + AMP + (2S)-2-methylbutanoyl-CoA
   enzyme: acetate-CoA ligase (EC 6.2.1.1) [Homo sapiens ACSS1, ACSS2, ACSS3, DIP2A; Mus musculus Acss1, Acss2, Acss3, Dip2a; Saccharomyces cerevisiae S288C ACS1, ACS2; Escherichia coli K-12 acs; Arabidopsis thaliana ACS, AAE7; Bacillus subtilis subsp. subtilis str. 168 acsA]
   note: natural substrates
   ids: MetaCyc RXN-18448
6. deoxyadlupulone + dioxygen + reduced two electron carrier = adhumulone + H2O + oxidized electron carrier
   enzyme:  (EC 1.14.99.M4)
   note: natural substrates, generic
   ids: MetaCyc RXN-18452
Gene names in square brackets are Swiss-Prot proteins with that EC number.